Pathway: lipopolysaccharide biosynthesis
Organism: Marinobacter nauticus (strain ATCC 700491 / DSM 11845 / VT8) (Marinobacter aquaeolei)

Class: Bacterial outer membrane biogenesis

Member: 2-dehydro-3-deoxyphosphooctonate aldolase, gene kdsA (Maqu_0920), UniProt A1TZ47, EC 2.5.1.55
  D-arabinose 5-phosphate + phosphoenolpyruvate + H2O = 3-deoxy-alpha-D-manno-2-octulosonate-8-phosphate + phosphate [RHEA:14053]
  Location: Cytoplasm
  Evidence for the pathway: by sequence model
Member: 3-deoxy-manno-octulosonate cytidylyltransferase, gene kdsB (Maqu_1738), UniProt A1U1F3, EC 2.7.7.38
  3-deoxy-alpha-D-manno-oct-2-ulosonate + CTP = CMP-3-deoxy-beta-D-manno-octulosonate + diphosphate [RHEA:23448]
  Location: Cytoplasm
  Evidence for the pathway: by sequence model
